EC 1.3.1.B13: polyprenol reductase (NADPH) (BRENDA)
Reaction: a dolichol + NADP+ = a polyprenol + NADPH + H+
Class: Oxidoreductases > Acting on the CH-CH group of donors > With NAD+ or NADP+ as acceptor
Synonyms: polyprenol reductase, polyprenol reductase 1, polyprenol reductase 2, polyprenol reductase2, PPRD1, PPRD2, SRD5A3
BRENDA pathways: dolichol and dolichyl phosphate biosynthesis
MetaCyc pathways: dolichol and dolichyl phosphate biosynthesis

Protein in Arabidopsis thaliana: PPRD1 (Q9CAH5), PPRD2 (Q9SI62) [Jozwiak 2015]
Natural substrates and products in Arabidopsis thaliana: a polyprenol + NADPH + H+ -> a dolichol + NADP+ [Jozwiak 2015]
Cofactors in Arabidopsis thaliana: NADPH [Jozwiak 2015]
Function in Arabidopsis thaliana: evolution (the two genes PPRD1 and PPRD2 are orthologous to human SRD5A3 (steroid 5alpha reductase type 3) and encode polyprenol reductases responsible for conversion of polyprenol to dolichol in Arabidopsis thaliana) [Jozwiak 2015]; malfunction (polyprenol reductase2 deficiency is lethal in Arabidopsis thaliana due to male sterility, PPRD2 knockout plants are not viable. PPRD2 deficiency results in aberrant development of the male gametophyte and sporophyte. Impaired protein glycosylation seems to be the major factor underlying these defects although disturbances in other cellular dolichol-dependent processes might also contribute. Shortage of dolichol in PPRD2-deficient cells is partially rescued by PPRD1 overexpression or by supplementation with dolichol. Supplementation of the human diet with dolichol-enriched plant tissues can allow therapeutic interventions in glycosylation disorders) [Jozwiak 2015]; the catalytic 3-oxo-5alpha-steroid 4-dehydrogenase domain of PPRD is localized at the C-terminus [Jozwiak 2015]; the catalytic 3-oxo-5alpha-steroid domain of PPRD is localized at the C-terminus. Besides His321 or His336, other residues of PPRD2 might be involved in the reduction [Jozwiak 2015]; physiological function (isozyme PPRD2 is essential for plant viability) [Jozwiak 2015]; physiological function (isozymes PPRD1 and PPRD2 are the factors mediating the key step of the dolichol cycle in plant cells. Shortage of dolichol in PPRD2-deficient cells is partially rescued by PPRD1 overexpression) [Jozwiak 2015]
Localisation in Arabidopsis thaliana: endoplasmic reticulum [Jozwiak 2015]; polyprenol reductases are diversely localized within the plant cell, isozyme expression analysis, overview [Jozwiak 2015]; plasma membrane [Jozwiak 2015]
Source tissue in Arabidopsis thaliana: flower [Jozwiak 2015]; flower bud [Jozwiak 2015]; leaf [Jozwiak 2015]; polyprenol reductases are expressed in a tissue-specific manner in Arabidopsis thaliana. Isozyme PPRD1 is expressed in young seedlings, while in older plants, it is mainly expressed in the roots and flowers. Expression of PPRD1 increases in the roots and decreases in the leaves. Isozyme expression analysis, overview [Jozwiak 2015]; polyprenol reductases are expressed in a tissue-specific manner in Arabidopsis thaliana. Isozyme PRD2 is expressed in all organs analyzed in young seedlings and older plants. With age, expression of PPRD2 is fairly constant in the roots and decreases in the leaves. Isozyme expression analysis, overview [Jozwiak 2015]; pollen (only isozyme PPRD2) [Jozwiak 2015]; root [Jozwiak 2015]; stem [Jozwiak 2015]
Variants in Arabidopsis thaliana: H321L (site-directed mutagenesis, the mutant shows 47% of wild-type reductase activity) [Jozwiak 2015]; H336L (site-directed mutagenesis, the mutant shows 45% of wild-type reductase activity) [Jozwiak 2015]; PPRD2 mutants with His321 or His336, corresponding to His296 or His309 in human hSRD5A3, substituted by Leu are employed to complement the yeast dfg10DELTA mutant. Construction of two heterozygous T-DNA PPRD2 insertion lines, pprd2-1 (SALK_113221C) and pprd2-2 (SALK_006421), PPRD2 deficiency is lethal in Arabidopsis thaliana due to male sterility, PPRD2 knockout plants are not viable. For the pprd2 homozygous mutants, consistently with their Dol deficiency, defects in N-glycosylation are accompanied by degradation of some proteins, e.g., SKU5 [Jozwiak 2015]; total loss of activity of the putative C-terminally truncated PPRD1 proteins encoded by PPRD1-INT3 and PPRD1-INT4 [Jozwiak 2015]
Cloning in Arabidopsis thaliana: recombinant expression of isozyme PPRD1 in Saccharomyces cerevisiae strains BY4741, L5366, and mutant strains dfg10DELTA and dfg10-100 from lasmid pYES-DEST52, recombinant expression of isozyme PPRD1 in Escherichia coli strain BL21, method optimization. Agrobacterium-mediated transient coexpression of GFP-tagged isozyme with plant organelle markers (mCherry fusions) in Nicotiana benthamiana. Quantitative PCR enzyme expression and promoter activity analysis [Jozwiak 2015]; recombinant expression of isozyme PPRD1 in Saccharomyces cerevisiae strains BY4741, L5366, and mutant strains dfg10DELTA and dfg10-100 from lasmid pYES-DEST52, recombinant expression of wild-type an dmutant isozyme PPRD1s in Escherichia coli strain BL21, method optimization. Agrobacterium-mediated transient coexpression of GFP-tagged isozyme with plant organelle markers (mCherry fusions) in Nicotiana benthamiana. Quantitative PCR enzyme expression and promoter activity analysis [Jozwiak 2015]
Names used in Arabidopsis thaliana: polyprenol reductase 1 [Jozwiak 2015]; polyprenol reductase 2 [Jozwiak 2015]; polyprenol reductase2 [Jozwiak 2015]; PPRD1 [Jozwiak 2015]; PPRD2 [Jozwiak 2015]

Protein in Homo sapiens: SRD5A3 (Q9H8P0) [Cantagrel 2010, Wheeler 2016]
Natural substrates and products in Homo sapiens: a polyprenol + NADPH + H+ -> a dolichol + NADP+ (the enzyme (SRD5A3) is necessary for the reduction of the alpha-isoprene unit of polyprenols to form alpha-reduced dolichols, required for synthesis of dolichol-linked monosaccharides, and the oligosaccharide precursor used for N-glycosylation. The presence of residual dolichol in cells depleted for this enzyme suggests the existence of an unexpected alternative pathway for dolichol de novo biosynthesis) [Cantagrel 2010]; a polyprenol + NADPH + H+ -> a dolichol + NADP+ [Wheeler 2016]
Substrates and products in Homo sapiens: a dolichol + NADP+ -> a polyprenol + NADPH + H+ (reduction of the alpha-isoprene subunit of polyprenol) [Cantagrel 2010]
Cofactors in Homo sapiens: NADPH [Cantagrel 2010, Wheeler 2016]
Function in Homo sapiens: malfunction (mutations in the SRD5A3 gene results in mental retardation, ophthalmologic and cerebellar defects of the patients) [Cantagrel 2010]; metabolism (the enzyme (SRD5A3) is necessary for the reduction of the alpha-isoprene unit of polyprenols to form alpha-reduced dolichols, required for synthesis of dolichol-linked monosaccharides, and the oligosaccharide precursor used for N-glycosylation. The presence of residual dolichol in cells depleted for this enzyme suggests the existence of an unexpected alternative pathway for dolichol de novo biosynthesis) [Cantagrel 2010]; malfunction (congenital disorder of glycosylation (CDG) caused by SRD5A3 deficiency, SRD5A3-CDG is the disorder results from deleterious mutations in SRD5A3, phenotype analysis with emphasis on adult onset features and variable eye and skin involvement, including including kyphosis, retinitis pigmentosa, and cataracts, detailed overview) [Wheeler 2016]; metabolism (the enzyme is involved in the major pathway for dolichol biosynthesis for N-glycosylation, O-mannosylation, C-mannosylation, and GPI anchor synthesis) [Wheeler 2016]
Variants in Homo sapiens: H296G (inactive mutant enzyme, shows no reduction of polyprenol) [Cantagrel 2010]
pH optimum in Homo sapiens: 8 (assay at) [Cantagrel 2010]
Temperature optimum in Homo sapiens: 37 °C (assay at) [Cantagrel 2010]
Cloning in Homo sapiens: expression in HEK293T cells [Cantagrel 2010]
Names used in Homo sapiens: SRD5A3 [Cantagrel 2010, Wheeler 2016]; polyprenol reductase [Wheeler 2016]

Protein in Arabidopsis thaliana Col-0: PPRD1 (Q9CAH5), PPRD2 (Q9SI62) [Jozwiak 2015]
Natural substrates and products in Arabidopsis thaliana Col-0: a polyprenol + NADPH + H+ -> a dolichol + NADP+ [Jozwiak 2015]

Protein in no activity in Escherichia coli: studied in [Jozwiak 2015]

References:
[Cantagrel 2010] Cantagrel, V.; Lefeber, D.J.; Ng, B.G.; Guan, Z.; Silhavy, J.L.; Bielas, S.L.; Lehle, L.; Hombauer, H.; Adamowicz, M.; Swiezewska, E.; De Brouwer, A.P.; Bluemel, P.; Sykut-Cegielska, J.; Houliston, S.; Swistun, D.; Ali, B.R.; Dobyns, W.B.; Babovic-Vuksanovic, D.; van Bokhoven, H.; Wevers, R.A.; Raetz, C. SRD5A3 is required for converting polyprenol to dolichol and is mutated in a congenital glycosylation disorder (2010), Cell, 142, 203-217.
[Wheeler 2016] Wheeler, P.G.; Ng, B.G.; Sanford, L.; Sutton, V.R.; Bartholomew, D.W.; Pastore, M.T.; Bamshad, M.J.; Kircher, M.; Buckingham, K.J.; Nickerson, D.A.; Shendure, J.; Freeze, H.H. SRD5A3-CDG Expanding the phenotype of a congenital disorder of glycosylation with emphasis on adult onset features (2016), Am. J. Med. Genet. A, 170, 3165-3171 .
[Jozwiak 2015] Jozwiak, A.; Gutkowska, M.; Gawarecka, K.; Surmacz, L.; Buczkowska, A.; Lichocka, M.; Nowakowska, J.; Swiezewska, E. Polyprenol reductase2 deficiency is lethal in Arabidopsis due to male sterility (2015), Plant Cell, 27, 3336-3353 .